RHEA:26023: 8'-apo-beta-carotenoid 14',13'-cleaving dioxygenase

Enzyme classification: EC 1.13.11.67, 8'-apo-beta-carotenoid 14',13'-cleaving dioxygenase
Equation: 8'-apo-beta-carotenol + O2 = 14'-apo-beta-carotenal + (3E,5E)-7-hydroxy-6-methylhepta-3,5-dienal
Left side:
- 8'-apo-beta-carotenol [8'-apo-β-carotenol]: CHEBI:18092; formula C30H42O, charge 0; SMILES CC1=C(/C=C/C(C)=C/C=C/C(C)=C/C=C/C=C(C)/C=C/C=C(\C)CO)C(C)(C)CCC1
- O2 [dioxygen]: CHEBI:15379; formula O2, charge 0; SMILES O=O
Right side:
- 14'-apo-beta-carotenal [14'-apo-β-carotenal]: CHEBI:17457; formula C22H30O, charge 0; SMILES CC1=C(/C=C/C(C)=C/C=C/C(C)=C/C=C/C=O)C(C)(C)CCC1
- (3E,5E)-7-hydroxy-6-methylhepta-3,5-dienal [(E,E)-7-hydroxy-6-methylhepta-3,5-dienal]: CHEBI:51922; formula C8H12O2, charge 0; SMILES C/C(=C\C=C\CC=O)CO
Reaction SMILES (left to right): CC1=C(/C=C/C(C)=C/C=C/C(C)=C/C=C/C=C(C)/C=C/C=C(\C)CO)C(C)(C)CCC1.O=O>>[H]C(=O)/C=C/C=C(C)/C=C/C=C(C)/C=C/C1=C(C)CCCC1(C)C.C/C(=C\C=C\CC=O)CO
Status: approved, chemically balanced.
Gene Ontology function: GO:0050588 apo-beta-carotenoid-14',13'-dioxygenase activity
Cross-references: MetaCyc 1.13.12.12-RXN; KEGG R08889

Literature: PMID:9331970
